MNXR149011: 2-Acyl-sn-glycero-3-phosphoethanolamine O-acyltransferase

Reaction: a 2-acyl-sn-glycero-3-phosphoethanolamine (MNXM101606) + Acyl-[acyl-carrier protein] (MNXM729096) = phosphatidylethanolamine (MNXM115) + ACP (MNXM740696)
Not balanced or not checked.
Compounds:
- a 2-acyl-sn-glycero-3-phosphoethanolamine (MNXM101606; chebi:65213), C6H13NO7P*, charge 0, SMILES [*]C(=O)O[C@H](CO)COP(=O)([O-])OCC[NH3+]
- Acyl-[acyl-carrier protein] (MNXM729096; seedM:cpd11628)
- phosphatidylethanolamine (MNXM115; chebi:16038), C7H12NO8P*2, charge 0, SMILES [*]C(=O)OCC(COP(=O)(O)OCCN)OC([*])=O
- ACP (MNXM740696; seedM:cpd11493)
EC numbers: 2.3.1.40 (acyl-[acyl-carrier-protein]--phospholipid O-acyltransferase)

The same reaction in each source database:
- ModelSEED rxn06803 (2-Acyl-sn-glycero-3-phosphoethanolamine O-acyltransferase; R04864): L-1-Lysophosphatidylethanolamine + Acyl-[acyl-carrier protein] = Phosphatidylethanolamine + ACP
